MNXR144904: succinate dehyrdogenase

Reaction: FADH2 (MNXM1105762) + ubiquinone-2 (MNXM723089) = FAD (MNXM1364149) + ubiquinol-8 (MNXM191)
Not balanced or not checked.
Compounds:
- FADH2 (MNXM1105762; chebi:58307), C27H33N9O15P2, charge -2, SMILES CC1=CC2=C(C=C1C)N(C[C@H](O)[C@H](O)[C@H](O)COP(=O)([O-])OP(=O)([O-])OC[C@H]1O[C@@H](N3C=NC4=C3N=CN=C4N)[C@H](O)[C@@H]1O)C1=C(N2)C(=O)NC(=O)N1
- ubiquinone-2 (MNXM723089; chebi:46372), C19H26O4, charge 0, SMILES COC1=C(OC)C(=O)C(C/C=C(\C)CCC=C(C)C)=C(C)C1=O
- FAD (MNXM1364149; chebi:57692), C27H33N9O15P2, charge 0, SMILES CC1=CC2=C(C=C1C)N(C[C@H](O)[C@H](O)[C@H](O)COP(=O)(O)OP(=O)(O)OC[C@H]1O[C@@H](N3C=NC4=C3N=CN=C4N)[C@H](O)[C@@H]1O)C1=NC(=O)NC(=O)C1=N2
- ubiquinol-8 (MNXM191; chebi:61682), C49H76O4, charge 0, SMILES COC1=C(O)C(C)=C(C/C=C(\C)CC/C=C(\C)CC/C=C(\C)CC/C=C(\C)CC/C=C(\C)CC/C=C(\C)CC/C=C(\C)CCC=C(C)C)C(O)=C1OC

The same reaction in each source database:
- ModelSEED rxn13907 (succinate dehyrdogenase; SUCD4): FADH2 + Q = FAD + Ubiquinol-8
